Pathway figure: Indirect pathway striatal spiny module.The medium spiny neuron dendritic spine, the glutamatergic terminal and the dopaminergic terminal constitute the so-called striatal spiny module (SSM)
Paper: G protein-coupled receptor 37 (GPR37) emerges as an important modulator of adenosinergic transmission in the striatum. Xavier Morató, et al. Neural Regen Res. 2019 Nov;14(11):1912-1914. PMC6676863, F2

Caption: Indirect pathway striatal spiny module.The medium spiny neuron dendritic spine, the glutamatergic terminal and the dopaminergic terminal constitute the so-called striatal spiny module (SSM). The segregation of DA and adenosine receptors within the two subtypes of medium spiny neurons suggests the existence of at least two subtypes of SSMs, which could be termed as enkephalin-SSM (i.e., indirect pathway) and dynorphin-SSM (i.e., direct pathway). Thus, while dynorphin-SSM predominantly express DA D1 receptor (D1R), enkephalin-SSM express DA D2 receptors (D2Rs) and A2ARs. The endocannabinoid (EC)-dependent long-term depression (LTD) model at enkephalin-SSM requieres activation of postsynaptic Gq/11-protein coupled receptors (i.e., metabotropic glutamate type 5 receptors (mGlu5Rs)) propmting ECs synthesis and release. Co-activation of postsynaptic D2R enhances ECs production. ECs activate presynaptic cannabinoid 1 receptor (CB1R) which induce LTD. GPR37, by modulating A2AR and D2R, play a key role balancing ECs production and thus LTD. Chronic A2AR antagonist treatment (i.e., SCH58261, 1 mg/kg per day, intraperitoneal administration, 10 days) induced an increase of A2AR density in the striatum of wild-type and GPR37-/- mice. Interestingly, under the same experimental conditions a reduction in striatal adenosine (Ado) levels and a potentiation of striatal LTD and locomotor sensitization was observed only in GPR37-/- mice (right panel). ATP: Adenosine triphosphate; cAMP: cyclic adenosine monophosphate; DA: dopamine; DAT: DA transporter; Glu: glutamate; LS: locomotor sensitization.
